Compound: Liquiritin
KEGG compound C16989
Also called: Liquiritigenin-4'-beta-glucoside

[Properties]
- Formula: C21H22O9
- Exact mass: 418.1264
- Mol weight: 418.39

[Classification]
- Lipids > PK  Polyketides > PK12 Flavonoids > PK1214 Flavanones
- Glycosides > O-glycosides > Flavonoid glycosides > Flavanones

[Cross-references]
- CAS: 551-15-5
- PubChem: 96023475
- ChEBI: 80845
- LIPIDMAPS: LMPK12140021
- KNApSAcK: C00008193
- J-GLOBAL: J22.605J
